Simplified carotenoid synthesis pathway
Carotenoid Biosynthesis and Plastid Development in Plants: The Role of Light. Rocio Quian-Ulloa, et al. Int J Mol Sci. 2021 Feb;22(3):1184. PMC7866012, Figure 1

Simplified carotenoid synthesis pathway. Methylerythritol phosphate (MEP) pathway leads to the production of geranylgeranyl pyrophosphate (GGPP), the main precursor of carotenoids and chlorophylls synthesis. We highlighted the main enzymes of the pathway and the most accumulated carotenoids in plant models discussed throughout the review, in (a) Star Ruby grapefruits (Citrus paradisi M.), Satsuma mandarin (Citrus unshiu M.) (b) tomato (Solanum lycopersicum L.) in mature green (MG) stage, (c) leaves, (d) tomato in ripening (RR) stage, (e,f) carrot (Daucus carota L.) taproot, (g) leaves, and (h) Star Ruby grapefruits (Citrus paradisi M.). Abbreviations of enzymes: phytoene synthase (PSY), phytoene desaturase (PDS), z-carotene desaturase (ZDS), z-isomerase (Z-ISO), carotenoid isomerase (CRTiso), lycopene β-cyclase (LCYB), lycopene ε-cyclase (LCYE), carotene β-hydroxylase (CHYB), carotene ε-hydroxylase (CHYE), violaxanthin de-epoxidase (VDE), zeaxanthin epoxidase (ZEP).

Possible Homo sapiens genes, matched automatically to the figure's text: SLC26A4
